# Targets of RAP1 (part 2 of 2)

Organism: Saccharomyces cerevisiae S288C
Source: Saccharomyces Genome Database

- YJL107C, uncharacterized protein: chromatin immunoprecipitation-chip
- YJL114W, gag protein: microarray RNA expression level
- NCA3 (YJL116C), SUN family protein NCA3: microarray RNA expression level
- PBS2 (YJL128C), mitogen-activated protein kinase kinase PBS2: chromatin immunoprecipitation-chip
- LCB3 (YJL134W), sphinganine kinase LCB3: chromatin immunoprecipitation-chip; microarray RNA expression level
- RPS21B (YJL136C), 40S ribosomal protein eS21 RPS21B: chromatin immunoprecipitation-chip; microarray RNA expression level
- GLG2 (YJL137C), glycogenin glucosyltransferase GLG2: microarray RNA expression level
- TIF2 (YJL138C), translation initiation factor eIF4A: microarray RNA expression level
- TIM17 (YJL143W), protein transporter TIM17: microarray RNA expression level
- CIS3 (YJL158C), Cis3p: chromatin immunoprecipitation-chip; microarray RNA expression level
- ERG20 (YJL167W), bifunctional (2E,6E)-farnesyl diphosphate synthase/dimethylallyltranstransferase: microarray RNA expression level
- RPL17B (YJL177W), 60S ribosomal protein uL22 RPL17B: chromatin immunoprecipitation-chip; microarray RNA expression level
- ATG27 (YJL178C), Atg27p: chromatin immunoprecipitation-chip
- RPS22A (YJL190C), 40S ribosomal protein uS8 RPS22A: chromatin immunoprecipitation-chip; microarray RNA expression level
- RPS14B (YJL191W), 40S ribosomal protein uS11 RPS14B: microarray RNA expression level
- SOP4 (YJL192C), Sop4p: chromatin immunoprecipitation-chip
- ELO1 (YJL196C), fatty acid elongase ELO1: microarray RNA expression level
- LAA1 (YJL207C), AP-1 complex accessory protein LAA1: chromatin immunoprecipitation-chip
- TDH2 (YJR009C), glyceraldehyde-3-phosphate dehydrogenase (phosphorylating) TDH2: microarray RNA expression level
- YJR015W, uncharacterized protein: microarray RNA expression level
- ILV3 (YJR016C), dihydroxy-acid dehydratase ILV3: microarray RNA expression level
- MDE1 (YJR024C), methylthioribulose 1-phosphate dehydratase MDE1: microarray RNA expression level
- YJR026W, gag protein: microarray RNA expression level
- YJR027W, gag-pol fusion protein: microarray RNA expression level
- YJR028W, gag protein: microarray RNA expression level
- YJR029W, gag-pol fusion protein: microarray RNA expression level
- SSC1 (YJR045C), Hsp70 family ATPase SSC1: microarray RNA expression level
- ANB1 (YJR047C), translation elongation factor eIF-5A: microarray RNA expression level
- CYC1 (YJR048W), cytochrome c isoform 1: microarray RNA expression level
- APS2 (YJR058C), Aps2p: chromatin immunoprecipitation-chip
- PTK2 (YJR059W), protein kinase PTK2: chromatin immunoprecipitation-chip
- CCT5 (YJR064W), chaperonin-containing T-complex subunit CCT5: microarray RNA expression level
- LIA1 (YJR070C), deoxyhypusine monooxygenase: microarray RNA expression level
- MOG1 (YJR074W), Ran GTPase-binding protein MOG1: microarray RNA expression level
- IME1 (YJR094C), transcription factor IME1: chromatin immunoprecipitation-chip
- RPL43B (YJR094W-A), 60S ribosomal protein eL43 RPL43B: microarray RNA expression level
- SOD1 (YJR104C), superoxide dismutase SOD1: microarray RNA expression level
- ADO1 (YJR105W), adenosine kinase: microarray RNA expression level
- YJR114W: chromatin immunoprecipitation-chip
- IBA57 (YJR122W), Iba57p: chromatin immunoprecipitation-chip
- RPS5 (YJR123W), 40S ribosomal protein uS7 RPS5: microarray RNA expression level
- MNS1 (YJR131W), mannosyl-oligosaccharide 1,2-alpha-mannosidase: chromatin immunoprecipitation-chip
- NMD5 (YJR132W), Nmd5p: microarray RNA expression level
- XPT1 (YJR133W), xanthine phosphoribosyltransferase: microarray RNA expression level
- SGM1 (YJR134C), Sgm1p: chromatin immunoprecipitation-chip
- HOM6 (YJR139C), homoserine dehydrogenase: chromatin immunoprecipitation-chip; microarray RNA expression level
- PMT4 (YJR143C), dolichyl-phosphate-mannose-protein mannosyltransferase: microarray RNA expression level
- RPS4A (YJR145C), 40S ribosomal protein eS4 RPS4A: chromatin immunoprecipitation-chip; microarray RNA expression level
- HMS2 (YJR147W), Hms2p: microarray RNA expression level
- DAN1 (YJR150C), Dan1p: microarray RNA expression level
- DAN4 (YJR151C), Dan4p: microarray RNA expression level
- HXT16 (YJR158W), hexose transporter HXT16: microarray RNA expression level
- MET14 (YKL001C), adenylyl-sulfate kinase: microarray RNA expression level
- SFT1 (YKL006C-A), Sft1p: chromatin immunoprecipitation-chip
- RPL14A (YKL006W), 60S ribosomal protein eL14 RPL14A: microarray RNA expression level
- LAC1 (YKL008C), sphingosine N-acyltransferase LAC1: microarray RNA expression level
- URA6 (YKL024C), bifunctional uridylate/adenylate kinase: microarray RNA expression level
- MAE1 (YKL029C), malate dehydrogenase (oxaloacetate-decarboxylating): chromatin immunoprecipitation-chip; microarray RNA expression level
- YKL030W: microarray RNA expression level
- YKL031W: chromatin immunoprecipitation-chip
- YKL033W-A, haloacid dehalogenase superfamily protein: microarray RNA expression level
- UGP1 (YKL035W), UTP glucose-1-phosphate uridylyltransferase: microarray RNA expression level
- RGT1 (YKL038W), Rgt1p: microarray RNA expression level
- NFU1 (YKL040C), Nfu1p: chromatin immunoprecipitation-chip
- PRI2 (YKL045W), DNA primase subunit PRI2: chromatin immunoprecipitation-chip
- TMA19 (YKL056C), Tma19p: microarray RNA expression level
- TOA2 (YKL058W), transcription initiation factor IIA subunit gamma: microarray RNA expression level
- FBA1 (YKL060C), fructose-bisphosphate aldolase FBA1: chromatin immunoprecipitation-chip; microarray RNA expression level
- MSN4 (YKL062W), stress-responsive transcriptional activator MSN4: microarray RNA expression level
- YKL063C, uncharacterized protein: chromatin immunoprecipitation-chip
- TEF4 (YKL081W), translation elongation factor EF1B gamma: microarray RNA expression level
- SRX1 (YKL086W), sulfiredoxin: chromatin immunoprecipitation-chip
- CWP1 (YKL096W), Cwp1p: microarray RNA expression level
- CWP2 (YKL096W-A), Cwp2p: chromatin immunoprecipitation-chip
- YKL097C, uncharacterized protein: chromatin immunoprecipitation-chip
- OAC1 (YKL120W), Oac1p: microarray RNA expression level
- PGM1 (YKL127W), phosphoglucomutase PGM1: microarray RNA expression level
- LTV1 (YKL143W), ribosome biogenesis protein LTV1: chromatin immunoprecipitation-chip; microarray RNA expression level
- SDH1 (YKL148C), succinate dehydrogenase flavoprotein subunit SDH1: chromatin immunoprecipitation-chip
- GPM1 (YKL152C), phosphoglycerate mutase GPM1: chromatin immunoprecipitation-chip; microarray RNA expression level
- YKL153W: microarray RNA expression level
- RPS27A (YKL156W), 40S ribosomal protein eS27 RPS27A: microarray RNA expression level
- APE2 (YKL157W), metallo-aminopeptidase: chromatin immunoprecipitation-chip
- PIR1 (YKL164C), beta-1,3-glucan linked protein: microarray RNA expression level
- LST4 (YKL176C), Lst4p: chromatin immunoprecipitation-chip
- YKL177W: chromatin immunoprecipitation-chip
- RPL17A (YKL180W), 60S ribosomal protein uL22 RPL17A: chromatin immunoprecipitation-chip; microarray RNA expression level
- PRS1 (YKL181W), ribose phosphate diphosphokinase subunit PRS1: chromatin immunoprecipitation-chip
- FAS1 (YKL182W), tetrafunctional fatty acid synthase subunit FAS1: microarray RNA expression level
- LOT5 (YKL183W), Lot5p: chromatin immunoprecipitation-chip
- ACP1 (YKL192C), acyl carrier protein: microarray RNA expression level
- MNN4 (YKL201C), Mnn4p: chromatin immunoprecipitation-chip
- SRY1 (YKL218C), threo-3-hydroxy-L-aspartate ammonia-lyase SRY1: chromatin immunoprecipitation-chip
- PAU16 (YKL224C), seripauperin PAU16: microarray RNA expression level
- PRY2 (YKR013W), sterol-binding protein: microarray RNA expression level
- YKR041W, uncharacterized protein: chromatin immunoprecipitation-chip
- TRM2 (YKR056W), tRNA (uracil(54)-C(5))-methyltransferase: chromatin immunoprecipitation-chip
- RPS21A (YKR057W), 40S ribosomal protein eS21 RPS21A: microarray RNA expression level
- TIF1 (YKR059W), translation initiation factor eIF4A: microarray RNA expression level
- PAM17 (YKR065C), Pam17p: microarray RNA expression level
- SRP40 (YKR092C), Srp40p: chromatin immunoprecipitation-chip
- RPL40B (YKR094C), ubiquitin-60S ribosomal protein eL40 RPL40B fusion protein: chromatin immunoprecipitation-chip; microarray RNA expression level
- SIR1 (YKR101W), Sir1p: chromatin immunoprecipitation-chip
- VBA5 (YKR105C), basic amino acid transporter: microarray RNA expression level
- RTT109 (YLL002W), H3 histone acetyltransferase RTT109: chromatin immunoprecipitation-chip
- COX19 (YLL018C-A), Cox19p: chromatin immunoprecipitation-chip
- SSA2 (YLL024C), Hsp70 family chaperone SSA2: microarray RNA expression level
- RIX7 (YLL034C), putative AAA family ATPase RIX7: microarray RNA expression level
- UBI4 (YLL039C), ubiquitin: chromatin immunoprecipitation-chip
- YLL044W: chromatin immunoprecipitation-chip; microarray RNA expression level
- RPL8B (YLL045C), 60S ribosomal protein eL8 RPL8B: microarray RNA expression level
- FRE6 (YLL051C), putative ferric-chelate reductase: chromatin immunoprecipitation-chip
- YLL056C, uncharacterized protein: chromatin immunoprecipitation-chip
- CMS1 (YLR003C), Cms1p: chromatin immunoprecipitation-chip; microarray RNA expression level
- IZH3 (YLR023C), Izh3p: chromatin immunoprecipitation-chip
- AAT2 (YLR027C), aspartate transaminase AAT2: microarray RNA expression level
- RPL15A (YLR029C), 60S ribosomal protein eL15 RPL15A: chromatin immunoprecipitation-chip; microarray RNA expression level
- YLR035C-A, gag-pol fusion protein: microarray RNA expression level
- AFB1 (YLR040C), Afb1p: microarray RNA expression level
- PDC1 (YLR044C), indolepyruvate decarboxylase 1: chromatin immunoprecipitation-chip; microarray RNA expression level
- FRE8 (YLR047C), putative ferric-chelate reductase: chromatin immunoprecipitation-chip
- RPS0B (YLR048W), 40S ribosomal protein uS2 RPS0B: chromatin immunoprecipitation-chip; microarray RNA expression level
- SHM2 (YLR058C), glycine hydroxymethyltransferase SHM2: microarray RNA expression level
- FRS1 (YLR060W), phenylalanine--tRNA ligase subunit beta: chromatin immunoprecipitation-chip
- RPL22A (YLR061W), 60S ribosomal protein eL22 RPL22A: microarray RNA expression level
- BUD28 (YLR062C), Dubious open reading frame; unlikely to encode a functional protein, based on available experimental and comparative sequence data; not conserved in closely related Saccharomyces species; 98% of ORF overlaps the verified gene RPL22A; diploid mutant displays a weak budding pattern phenotype in a systematic assay: microarray RNA expression level
- BUD20 (YLR074C), Bud20p: chromatin immunoprecipitation-chip
- RPL10 (YLR075W), 60S ribosomal protein uL16 RPL10: microarray RNA expression level
- YLR076C: microarray RNA expression level
- ICT1 (YLR099C), lysophosphatidic acid acyltransferase ICT1: chromatin immunoprecipitation-chip
- CDC45 (YLR103C), DNA replication initiation factor CDC45: chromatin immunoprecipitation-chip
- LCL2 (YLR104W), Lcl2p: microarray RNA expression level
- CCW12 (YLR110C), Ccw12p: microarray RNA expression level
- YLR111W, uncharacterized protein: chromatin immunoprecipitation-chip
- YPS1 (YLR120C), aspartyl protease: chromatin immunoprecipitation-chip
- PDC5 (YLR134W), indolepyruvate decarboxylase 5: microarray RNA expression level
- RRN5 (YLR141W), Rrn5p: chromatin immunoprecipitation-chip
- GID11 (YLR149C), Gid11p: microarray RNA expression level
- ACS2 (YLR153C), acetate--CoA ligase ACS2: microarray RNA expression level
- YLR157C-A, gag protein: microarray RNA expression level
- YLR162W, uncharacterized protein: microarray RNA expression level
- RRT15 (YLR162W-A), Rrt15p: microarray RNA expression level
- SEC10 (YLR166C), exocyst subunit SEC10: chromatin immunoprecipitation-chip
- RPS31 (YLR167W), ubiquitin-40S ribosomal protein eS31 RPS31 fusion protein: microarray RNA expression level
- YLR179C, uncharacterized protein: microarray RNA expression level
- SAM1 (YLR180W), methionine adenosyltransferase SAM1: microarray RNA expression level
- YLR184W: chromatin immunoprecipitation-chip
- RPL37A (YLR185W), 60S ribosomal protein eL37 RPL37A: microarray RNA expression level
- NCW2 (YLR194C), Ncw2p: microarray RNA expression level
- FRE1 (YLR214W), ferric/cupric-chelate reductase: microarray RNA expression level
- YLR227W-A, gag protein: microarray RNA expression level
- BNA5 (YLR231C), kynureninase: microarray RNA expression level
- YEF3 (YLR249W), translation elongation factor EF-3: microarray RNA expression level
- YLR255C, uncharacterized protein: chromatin immunoprecipitation-chip
- YLR256W-A, gag protein: microarray RNA expression level
- YLR257W, uncharacterized protein: microarray RNA expression level
- HSP60 (YLR259C), chaperone ATPase HSP60: microarray RNA expression level
- RPS28B (YLR264W), 40S ribosomal protein eS28 RPS28B: chromatin immunoprecipitation-chip; microarray RNA expression level
- CTS1 (YLR286C), chitinase: chromatin immunoprecipitation-chip; microarray RNA expression level
- RPS30A (YLR287C-A), 40S ribosomal protein eS30 RPS30A: chromatin immunoprecipitation-chip; microarray RNA expression level
- GSP1 (YLR293C), Ran GTPase GSP1: microarray RNA expression level
- ECM38 (YLR299W), gamma-glutamyltransferase: chromatin immunoprecipitation-chip
- ATG39 (YLR312C), Atg39p: chromatin immunoprecipitation-chip
- RPL38 (YLR325C), 60S ribosomal protein eL38 RPL38: chromatin immunoprecipitation-chip; microarray RNA expression level
- TMA10 (YLR327C), Tma10p: chromatin immunoprecipitation-chip
- RPS25B (YLR333C), 40S ribosomal protein eS25 RPS25B: chromatin immunoprecipitation-chip; microarray RNA expression level
- NUP2 (YLR335W), nucleoporin NUP2: microarray RNA expression level
- OPI9 (YLR338W), Dubious open reading frame; unlikely to encode a functional protein, based on available experimental and comparative sequence data; partially overlaps the verified ORF VRP1/YLR337C: chromatin immunoprecipitation-chip
- YLR339C: microarray RNA expression level
- RPP0 (YLR340W), 60S ribosomal protein uL10 RPP0: microarray RNA expression level
- FKS1 (YLR342W), 1,3-beta-D-glucan synthase: microarray RNA expression level
- RPL26A (YLR344W), 60S ribosomal protein uL24 RPL26A: microarray RNA expression level
- DIC1 (YLR348C), Dic1p: microarray RNA expression level
- YLR349W: microarray RNA expression level
- TAL1 (YLR354C), sedoheptulose-7-phosphate:D-glyceraldehyde-3-phosphate transaldolase TAL1: microarray RNA expression level
- ILV5 (YLR355C), ketol-acid reductoisomerase: microarray RNA expression level
- ADE13 (YLR359W), adenylosuccinase ADE13: microarray RNA expression level
- RPS22B (YLR367W), 40S ribosomal protein uS8 RPS22B: microarray RNA expression level
- ELO3 (YLR372W), fatty acid elongase ELO3: microarray RNA expression level
- SEC61 (YLR378C), translocon subunit SEC61: microarray RNA expression level
- YLR379W: microarray RNA expression level
- CSR1 (YLR380W), Csr1p: microarray RNA expression level
- REH1 (YLR387C), Reh1p: chromatin immunoprecipitation-chip
- RPS29A (YLR388W), 40S ribosomal protein uS14 RPS29A: microarray RNA expression level
- ECM19 (YLR390W), Ecm19p: chromatin immunoprecipitation-chip
- BDF1 (YLR399C), chromatin-binding protein BDF1: chromatin immunoprecipitation-chip
- YLR400W: chromatin immunoprecipitation-chip
- YLR402W: chromatin immunoprecipitation-chip
- RPL31B (YLR406C), 60S ribosomal protein eL31 RPL31B: chromatin immunoprecipitation-chip
- YLR410W-A, gag protein: microarray RNA expression level
- IMD3 (YLR432W), IMP dehydrogenase IMD3: microarray RNA expression level
- DIF1 (YLR437C), Dif1p: chromatin immunoprecipitation-chip
- CAR2 (YLR438W), ornithine-oxo-acid transaminase: microarray RNA expression level
- RPS1A (YLR441C), 40S ribosomal protein eS1 RPS1A: chromatin immunoprecipitation-chip; microarray RNA expression level
- VMA6 (YLR447C), H(+)-transporting V0 sector ATPase subunit d: chromatin immunoprecipitation-chip
- RPL6B (YLR448W), 60S ribosomal protein eL6 RPL6B: microarray RNA expression level
- SST2 (YLR452C), GTPase-activating protein SST2: chromatin immunoprecipitation-chip; microarray RNA expression level
- RPS17A (YML024W), 40S ribosomal protein eS17 RPS17A: chromatin immunoprecipitation-chip; microarray RNA expression level
- YML6 (YML025C), mitochondrial 54S ribosomal protein uL4m YML6: chromatin immunoprecipitation-chip
- RPS18B (YML026C), 40S ribosomal protein uS13 RPS18B: chromatin immunoprecipitation-chip
- TSA1 (YML028W), thioredoxin peroxidase TSA1: microarray RNA expression level
- YML039W, gag-pol fusion protein: microarray RNA expression level
- YML040W, gag protein: microarray RNA expression level
- YML045W, gag-pol fusion protein: microarray RNA expression level
- YML045W-A, gag protein: microarray RNA expression level
- IMD4 (YML056C), IMP dehydrogenase IMD4: microarray RNA expression level
- SML1 (YML058W), ribonucleotide reductase inhibiting protein SML1: microarray RNA expression level
- RPS1B (YML063W), 40S ribosomal protein eS1 RPS1B: chromatin immunoprecipitation-chip; microarray RNA expression level
- TEM1 (YML064C), Ras family GTPase TEM1: chromatin immunoprecipitation-chip
- RPL6A (YML073C), 60S ribosomal protein eL6 RPL6A: chromatin immunoprecipitation-chip; microarray RNA expression level
- YML089C: chromatin immunoprecipitation-chip
- ARG81 (YML099C), Arg81p: microarray RNA expression level
- CUE4 (YML101C), Cue4p: chromatin immunoprecipitation-chip
- PHO84 (YML123C), phosphate transporter PHO84: microarray RNA expression level
- ERG13 (YML126C), hydroxymethylglutaryl-CoA synthase: microarray RNA expression level
- MSC1 (YML128C), double-strand break repair enhancer MSC1: microarray RNA expression level
- PLB2 (YMR006C), lysophospholipase: microarray RNA expression level
- PLB1 (YMR008C), lysophospholipase: chromatin immunoprecipitation-chip
- SEC59 (YMR013C), dolichol kinase: chromatin immunoprecipitation-chip
- ERG5 (YMR015C), C-22 sterol desaturase: chromatin immunoprecipitation-chip; microarray RNA expression level
- SOK2 (YMR016C), Sok2p: chromatin immunoprecipitation-chip
- YMR027W, putative methyltransferase: microarray RNA expression level
- YMR045C, gag-pol fusion protein: microarray RNA expression level
- YMR046C, gag protein: microarray RNA expression level
- YMR050C, gag-pol fusion protein: microarray RNA expression level
- YMR051C, gag protein: microarray RNA expression level
- NAT4 (YMR069W), N-terminal L-serine N(alpha)-acetyltransferase NatD: chromatin immunoprecipitation-chip
- YMR082C, uncharacterized protein: chromatin immunoprecipitation-chip
- YMR085W, uncharacterized protein: microarray RNA expression level
- AIP1 (YMR092C), Aip1p: chromatin immunoprecipitation-chip
- SNZ1 (YMR096W), pyridoxine biosynthesis protein SNZ1: microarray RNA expression level
- YMR099C, glucose-6-phosphate 1-epimerase: chromatin immunoprecipitation-chip
- SPG4 (YMR107W), Spg4p: chromatin immunoprecipitation-chip
- ASC1 (YMR116C), 40S ribosomal protein RACK1 ASC1: chromatin immunoprecipitation-chip; microarray RNA expression level
- ADE17 (YMR120C), bifunctional phosphoribosylaminoimidazolecarboxamide formyltransferase/IMP cyclohydrolase ADE17: microarray RNA expression level
- RPL15B (YMR121C), 60S ribosomal protein eL15 RPL15B: microarray RNA expression level
- YMR122C, uncharacterized protein: chromatin immunoprecipitation-chip
- RPL13B (YMR142C), 60S ribosomal protein eL13 RPL13B: chromatin immunoprecipitation-chip; microarray RNA expression level
- RPS16A (YMR143W), 40S ribosomal protein uS9 RPS16A: chromatin immunoprecipitation-chip
- NDE1 (YMR145C), NADH-ubiquinone reductase (H(+)-translocating) NDE1: chromatin immunoprecipitation-chip
- YMR173W-A: microarray RNA expression level
- HSC82 (YMR186W), Hsp90 family chaperone HSC82: microarray RNA expression level
- MRPL24 (YMR193W), mitochondrial 54S ribosomal protein bL28m MRPL24: chromatin immunoprecipitation-chip
- ERG2 (YMR202W), C-8 sterol isomerase ERG2: microarray RNA expression level
- TOM40 (YMR203W), TOM complex pore protein TOM40: microarray RNA expression level
- PFK2 (YMR205C), 6-phosphofructokinase subunit beta: chromatin immunoprecipitation-chip; microarray RNA expression level
- MRE11 (YMR224C), MRX complex nuclease subunit: chromatin immunoprecipitation-chip
- RRP5 (YMR229C), Rrp5p: chromatin immunoprecipitation-chip
- RPS10B (YMR230W), 40S ribosomal protein eS10 RPS10B: chromatin immunoprecipitation-chip; microarray RNA expression level
- RPL20A (YMR242C), 60S ribosomal protein eL20 RPL20A: chromatin immunoprecipitation-chip; microarray RNA expression level
- YMR242W-A, uncharacterized protein: chromatin immunoprecipitation-chip
- ZRC1 (YMR243C), Zn(2+) transporter ZRC1: chromatin immunoprecipitation-chip; microarray RNA expression level
- YMR265C, uncharacterized protein: chromatin immunoprecipitation-chip
- GSR1 (YMR295C), Gsr1p: chromatin immunoprecipitation-chip
- ADH2 (YMR303C), alcohol dehydrogenase ADH2: microarray RNA expression level
- GAS1 (YMR307W), 1,3-beta-glucanosyltransferase GAS1: microarray RNA expression level
- PYP1 (YNL010W), putative phosphoric monoester hydrolase: microarray RNA expression level
- NCE103 (YNL036W), carbonate dehydratase NCE103: microarray RNA expression level
- YNL054W-A, gag protein: microarray RNA expression level
- SUN4 (YNL066W), putative glucosidase SUN4: microarray RNA expression level
- RPL9B (YNL067W), 60S ribosomal protein uL6 RPL9B: microarray RNA expression level
- FKH2 (YNL068C), forkhead family transcription factor FKH2: chromatin immunoprecipitation-chip
- RPL16B (YNL069C), 60S ribosomal protein uL13 RPL16B: chromatin immunoprecipitation-chip; microarray RNA expression level
- RNH201 (YNL072W), ribonuclease H2 catalytic subunit RNH201: microarray RNA expression level
- RPS7B (YNL096C), 40S ribosomal protein eS7 RPS7B: chromatin immunoprecipitation-chip; microarray RNA expression level
- POL1 (YNL102W), DNA-directed DNA polymerase alpha catalytic subunit POL1: chromatin immunoprecipitation-chip
- YNL134C, uncharacterized protein: microarray RNA expression level
- MPF1 (YNL144C), Mpf1p: chromatin immunoprecipitation-chip
- ALF1 (YNL148C), Alf1p: chromatin immunoprecipitation-chip
- GIM3 (YNL153C), tubulin-binding prefolding complex subunit GIM3: chromatin immunoprecipitation-chip
- RPL42A (YNL162W), 60S ribosomal protein eL42 RPL42A: microarray RNA expression level
- RIA1 (YNL163C), GTPase RIA1: chromatin immunoprecipitation-chip
- YNL179C: chromatin immunoprecipitation-chip
- DUG3 (YNL191W), glutamine amidotransferase subunit DUG3: chromatin immunoprecipitation-chip
- YNL193W, uncharacterized protein: chromatin immunoprecipitation-chip
- SSB2 (YNL209W), Hsp70 family ATPase SSB2: chromatin immunoprecipitation-chip
- PPN2 (YNL217W), putative serine/threonine-protein phosphatase: chromatin immunoprecipitation-chip
- RTC4 (YNL254C), Rtc4p: chromatin immunoprecipitation-chip
- BSC4 (YNL269W), Bsc4p: chromatin immunoprecipitation-chip
- YNL284C-A, gag protein: microarray RNA expression level
- CAF40 (YNL288W), CCR4-NOT core subunit CAF40: microarray RNA expression level
- PCL1 (YNL289W), Pcl1p: chromatin immunoprecipitation-chip
- RPL18B (YNL301C), 60S ribosomal protein eL18 RPL18B: chromatin immunoprecipitation-chip; microarray RNA expression level
- RPS19B (YNL302C), 40S ribosomal protein eS19 RPS19B: chromatin immunoprecipitation-chip; microarray RNA expression level
- SKP2 (YNL311C), putative SCF ubiquitin ligase complex subunit SKP2: chromatin immunoprecipitation-chip
- EGT2 (YNL327W), Egt2p: microarray RNA expression level
- PEX6 (YNL329C), AAA family ATPase peroxin 6: chromatin immunoprecipitation-chip
- PHO91 (YNR013C), Pho91p: chromatin immunoprecipitation-chip
- TIM23 (YNR017W), protein transporter TIM23: chromatin immunoprecipitation-chip
- SEC12 (YNR026C), Sar family guanine nucleotide exchange factor SEC12: microarray RNA expression level
- MVD1 (YNR043W), diphosphomevalonate decarboxylase MVD1: microarray RNA expression level
- LYS9 (YNR050C), saccharopine dehydrogenase (NADP+, L-glutamate-forming): microarray RNA expression level
- NOG2 (YNR053C), putative GTPase NOG2: microarray RNA expression level
- BSC5 (YNR069C), Bsc5p: chromatin immunoprecipitation-chip
- IZH2 (YOL002C), PAQR-type receptor: microarray RNA expression level
- HTZ1 (YOL012C), histone H2AZ: microarray RNA expression level
- RPP2A (YOL039W), ribosomal protein P2 RPP2A: chromatin immunoprecipitation-chip; microarray RNA expression level
- RPS15 (YOL040C), 40S ribosomal protein uS19 RPS15: chromatin immunoprecipitation-chip; microarray RNA expression level
- NOP12 (YOL041C), rRNA-processing protein NOP12: microarray RNA expression level
- NTG2 (YOL043C), bifunctional N-glycosylase/AP lyase NTG2: microarray RNA expression level
- DDR2 (YOL052C-A), Ddr2p: chromatin immunoprecipitation-chip; microarray RNA expression level
- GPD2 (YOL059W), glycerol-3-phosphate dehydrogenase (NAD(+)) GPD2: chromatin immunoprecipitation-chip; microarray RNA expression level
- MAM3 (YOL060C), Mam3p: chromatin immunoprecipitation-chip
- MET22 (YOL064C), 3'(2'),5'-bisphosphate nucleotidase: microarray RNA expression level
- ATG19 (YOL082W), Atg19p: chromatin immunoprecipitation-chip
- ATG34 (YOL083W), Atg34p: chromatin immunoprecipitation-chip
- ADH1 (YOL086C), alcohol dehydrogenase ADH1: chromatin immunoprecipitation-chip; microarray RNA expression level
- YPQ1 (YOL092W), cationic amino acid transporter: microarray RNA expression level
- YOL103W-A, gag protein: microarray RNA expression level
- YOL103W-B, gag-pol fusion protein: microarray RNA expression level
- ZEO1 (YOL109W), Zeo1p: chromatin immunoprecipitation-chip
- SHR5 (YOL110W), Shr5p: chromatin immunoprecipitation-chip
- MCH4 (YOL119C), Mch4p: microarray RNA expression level
- RPL18A (YOL120C), 60S ribosomal protein eL18 RPL18A: chromatin immunoprecipitation-chip; microarray RNA expression level
- RPS19A (YOL121C), 40S ribosomal protein eS19 RPS19A: chromatin immunoprecipitation-chip; microarray RNA expression level
- RPL25 (YOL127W), 60S ribosomal protein uL23 RPL25: chromatin immunoprecipitation-chip; microarray RNA expression level
- YGK3 (YOL128C), serine/threonine protein kinase YGK3: chromatin immunoprecipitation-chip
- PFK27 (YOL136C), 6-phosphofructo-2-kinase: chromatin immunoprecipitation-chip
- GRE2 (YOL151W), methylglyoxal reductase (NADPH-dependent) GRE2: microarray RNA expression level
- HPF1 (YOL155C), mannoprotein: microarray RNA expression level
- ENB1 (YOL158C), Enb1p: chromatin immunoprecipitation-chip
- PAU20 (YOL161C), seripauperin PAU20: microarray RNA expression level
- TIR4 (YOR009W), Tir4p: microarray RNA expression level
- HSP10 (YOR020C), Hsp10p: microarray RNA expression level
- HMS1 (YOR032C), Hms1p: chromatin immunoprecipitation-chip; microarray RNA expression level
- NOB1 (YOR056C), rRNA-binding endoribonuclease: chromatin immunoprecipitation-chip
- RPL3 (YOR063W), 60S ribosomal protein uL3 RPL3: microarray RNA expression level
- RKI1 (YOR095C), ribose-5-phosphate isomerase RKI1: chromatin immunoprecipitation-chip
- RPS7A (YOR096W), 40S ribosomal protein eS7 RPS7A: chromatin immunoprecipitation-chip; microarray RNA expression level
- CRC1 (YOR100C), carnitine:acyl carnitine antiporter: chromatin immunoprecipitation-chip
- VAM3 (YOR106W), SNAP receptor VAM3: chromatin immunoprecipitation-chip
- CEX1 (YOR112W), COPI-interacting protein CEX1: chromatin immunoprecipitation-chip
- UBP2 (YOR124C), ubiquitin-specific protease UBP2: chromatin immunoprecipitation-chip
- ATG40 (YOR152C), Atg40p: chromatin immunoprecipitation-chip
- PNS1 (YOR161C), Pns1p: chromatin immunoprecipitation-chip
- GAC1 (YOR178C), protein phosphatase regulator GAC1: chromatin immunoprecipitation-chip
- SYC1 (YOR179C), cleavage polyadenylation factor subunit SYC1: chromatin immunoprecipitation-chip
- FYV12 (YOR183W), Fyv12p: chromatin immunoprecipitation-chip
- YOR192C-A, gag protein: microarray RNA expression level
- YOR192C-B, gag-pol fusion protein: microarray RNA expression level
- PEX27 (YOR193W), Pex27p: microarray RNA expression level
- TOA1 (YOR194C), transcription initiation factor IIA large subunit: microarray RNA expression level
- SLK19 (YOR195W), Slk19p: microarray RNA expression level
- WTM1 (YOR230W), transcriptional modulator: microarray RNA expression level
- RPL33B (YOR234C), 60S ribosomal protein eL33 RPL33B: chromatin immunoprecipitation-chip; microarray RNA expression level
- IRC13 (YOR235W), Irc13p: chromatin immunoprecipitation-chip
- SRL1 (YOR247W), Srl1p: microarray RNA expression level
- RPN8 (YOR261C), proteasome regulatory particle lid subunit RPN8: microarray RNA expression level
- YOR277C: microarray RNA expression level
- RRP36 (YOR287C), rRNA-processing protein RRP36: microarray RNA expression level
- YOR292C, uncharacterized protein: chromatin immunoprecipitation-chip; microarray RNA expression level
- RPS10A (YOR293W), 40S ribosomal protein eS10 RPS10A: microarray RNA expression level
- MBF1 (YOR298C-A), multiprotein-bridging factor 1: microarray RNA expression level
- RAX1 (YOR301W), Rax1p: chromatin immunoprecipitation-chip
- YOR302W, uncharacterized protein: microarray RNA expression level
- CPA1 (YOR303W), carbamoyl-phosphate synthase (glutamine-hydrolyzing) CPA1: microarray RNA expression level
- RPL20B (YOR312C), 60S ribosomal protein eL20 RPL20B: chromatin immunoprecipitation-chip; microarray RNA expression level
- COT1 (YOR316C), metal cation transporter COT1: chromatin immunoprecipitation-chip
- SNC2 (YOR327C), SNAP receptor SNC2: chromatin immunoprecipitation-chip
- ALA1 (YOR335C), alanine--tRNA ligase: microarray RNA expression level
- TEA1 (YOR337W), Tea1p: chromatin immunoprecipitation-chip
- YOR338W, uncharacterized protein: microarray RNA expression level
- TYE7 (YOR344C), Tye7p: chromatin immunoprecipitation-chip
- PUT4 (YOR348C), proline permease PUT4: chromatin immunoprecipitation-chip
- MSC6 (YOR354C), Msc6p: chromatin immunoprecipitation-chip
- GDS1 (YOR355W), Gds1p: microarray RNA expression level
- HAP5 (YOR358W), Hap5p: chromatin immunoprecipitation-chip
- YOR365C, putative flavin adenine dinucleotide transporter: chromatin immunoprecipitation-chip
- YOR366W: chromatin immunoprecipitation-chip
- SCP1 (YOR367W), Scp1p: chromatin immunoprecipitation-chip
- RPS12 (YOR369C), 40S ribosomal protein eS12 RPS12: chromatin immunoprecipitation-chip; microarray RNA expression level
- ALD4 (YOR374W), aldehyde dehydrogenase (NADP(+)) ALD4: microarray RNA expression level
- YOR385W, uncharacterized protein: microarray RNA expression level
- YOR387C, uncharacterized protein: chromatin immunoprecipitation-chip
- PAU21 (YOR394W), seripauperin PAU21: microarray RNA expression level
- CIP1 (YPL014W), Cip1p: microarray RNA expression level
- SWI1 (YPL016W), Swi1p: chromatin immunoprecipitation-chip
- IRC15 (YPL017C), Irc15p: chromatin immunoprecipitation-chip
- VTC3 (YPL019C), vacuolar transporter chaperone: microarray RNA expression level
- YPL025C: chromatin immunoprecipitation-chip
- ERG10 (YPL028W), acetyl-CoA C-acetyltransferase: microarray RNA expression level
- LGE1 (YPL055C), Lge1p: chromatin immunoprecipitation-chip
- LCL1 (YPL056C), Lcl1p: chromatin immunoprecipitation-chip
- PDR12 (YPL058C), ATP-binding cassette multidrug transporter PDR12: chromatin immunoprecipitation-chip
- ALD6 (YPL061W), aldehyde dehydrogenase (NADP(+)) ALD6: microarray RNA expression level
- HTC1 (YPL067C), Htc1p: chromatin immunoprecipitation-chip
- GPI2 (YPL076W), phosphatidylinositol N-acetylglucosaminyltransferase: chromatin immunoprecipitation-chip
- RPL21B (YPL079W), 60S ribosomal protein eL21 RPL21B: microarray RNA expression level
- YPL080C, uncharacterized protein: chromatin immunoprecipitation-chip
- RPS9A (YPL081W), 40S ribosomal protein uS4 RPS9A: microarray RNA expression level
- MOT1 (YPL082C), DNA-binding ATPase: chromatin immunoprecipitation-chip
- RPS6A (YPL090C), 40S ribosomal protein eS6 RPS6A: chromatin immunoprecipitation-chip; microarray RNA expression level
- EEB1 (YPL095C), medium-chain fatty acid ethyl ester synthase/esterase: chromatin immunoprecipitation-chip
- CAR1 (YPL111W), arginase: chromatin immunoprecipitation-chip
- RPL5 (YPL131W), 60S ribosomal protein uL18 RPL5: chromatin immunoprecipitation-chip; microarray RNA expression level
- COX11 (YPL132W), Cox11p: chromatin immunoprecipitation-chip
- YPL136W: microarray RNA expression level
- YPL142C: microarray RNA expression level
- RPL33A (YPL143W), 60S ribosomal protein eL33 RPL33A: microarray RNA expression level
- POC4 (YPL144W), Poc4p: chromatin immunoprecipitation-chip
- KES1 (YPL145C), oxysterol-binding protein KES1: chromatin immunoprecipitation-chip; microarray RNA expression level
- YPL162C, uncharacterized protein: chromatin immunoprecipitation-chip
- OYE3 (YPL171C), NADPH dehydrogenase: chromatin immunoprecipitation-chip
- NIP100 (YPL174C), Nip100p: microarray RNA expression level
- NAB3 (YPL190C), Nab3p: chromatin immunoprecipitation-chip
- YPL197C: microarray RNA expression level
- RPL7B (YPL198W), 60S ribosomal protein uL30 RPL7B: microarray RNA expression level
- YPL199C, Smr domain-containing protein: chromatin immunoprecipitation-chip; microarray RNA expression level
- SAR1 (YPL218W), Arf family GTPase SAR1: microarray RNA expression level
- RPL1A (YPL220W), 60S ribosomal protein uL1 RPL1A: microarray RNA expression level
- FLC1 (YPL221W), flavin adenine dinucleotide transporter: chromatin immunoprecipitation-chip
- FMP40 (YPL222W), Fmp40p: chromatin immunoprecipitation-chip
- NEW1 (YPL226W), New1p: microarray RNA expression level
- ALG5 (YPL227C), dolichyl-phosphate beta-glucosyltransferase: chromatin immunoprecipitation-chip
- FAS2 (YPL231W), trifunctional fatty acid synthase subunit FAS2: chromatin immunoprecipitation-chip; microarray RNA expression level
- RPL36B (YPL249C-A), 60S ribosomal protein eL36 RPL36B: chromatin immunoprecipitation-chip; microarray RNA expression level
- ATG41 (YPL250C), Atg41p: chromatin immunoprecipitation-chip
- DIP5 (YPL265W), dicarboxylic amino acid permease: microarray RNA expression level
- SAM4 (YPL273W), S-adenosylmethionine-homocysteine S-methyltransferase SAM4: microarray RNA expression level
- ERR2 (YPL281C), phosphopyruvate hydratase ERR2: microarray RNA expression level
- PDH1 (YPR002W), putative 2-methylcitrate dehydratase: microarray RNA expression level
- HAA1 (YPR008W), Haa1p: chromatin immunoprecipitation-chip
- YPR014C, uncharacterized protein: chromatin immunoprecipitation-chip
- YOP1 (YPR028W), Yop1p: microarray RNA expression level
- APL4 (YPR029C), AP-1 complex subunit gamma: chromatin immunoprecipitation-chip
- CSR2 (YPR030W), Csr2p: chromatin immunoprecipitation-chip
- ARP7 (YPR034W), Arp7p: chromatin immunoprecipitation-chip
- VMA13 (YPR036W), H(+)-transporting V1 sector ATPase subunit H: chromatin immunoprecipitation-chip
- PUF2 (YPR042C), Puf2p: chromatin immunoprecipitation-chip
- RPL43A (YPR043W), 60S ribosomal protein eL43 RPL43A: microarray RNA expression level
- OPI11 (YPR044C), Dubious open reading frame; unlikely to encode a functional protein, based on available experimental and comparative sequence data; largely overlaps verified gene RPL43A/YPR043W; deletion confers sensitivity to GSAO: microarray RNA expression level
- NHP6A (YPR052C), high-mobility group nucleosome-binding protein: microarray RNA expression level
- SPE3 (YPR069C), spermidine synthase: microarray RNA expression level
- TKL1 (YPR074C), transketolase TKL1: microarray RNA expression level
- OPY2 (YPR075C), Opy2p: microarray RNA expression level
- YPR076W: microarray RNA expression level
- MRL1 (YPR079W), Mrl1p: chromatin immunoprecipitation-chip
- TEF1 (YPR080W), translation elongation factor EF-1 alpha: chromatin immunoprecipitation-chip
- RPL11A (YPR102C), 60S ribosomal protein uL5 RPL11A: chromatin immunoprecipitation-chip
- PRE2 (YPR103W), proteasome core particle subunit beta 5: chromatin immunoprecipitation-chip
- YPR148C, uncharacterized protein: chromatin immunoprecipitation-chip
- YPR158C-D, gag-pol fusion protein: microarray RNA expression level
- YPR158W-B, gag-pol fusion protein: microarray RNA expression level
- SGV1 (YPR161C), cyclin-dependent serine/threonine protein kinase SGV1: chromatin immunoprecipitation-chip
- QCR2 (YPR191W), ubiquinol--cytochrome-c reductase subunit 2: chromatin immunoprecipitation-chip

Regulator gene: YNL216W, DNA-binding transcription factor RAP1
